# mdm2-as

Organism: Homo sapiens
Source: OmniPath curated lncRNA targets

Targets, direction not stated (5):
- AR (androgen receptor): ncRDeathDB; PMID 19010821
- BAX (BCL2 associated X, apoptosis regulator): ncRDeathDB; PMID 19010821
- BBC3 (BCL2 binding component 3): ncRDeathDB; PMID 19010821
- BCL2 (BCL2 apoptosis regulator): ncRDeathDB; PMID 19010821
- CDKN1A (cyclin dependent kinase inhibitor 1A): ncRDeathDB; PMID 19010821
